phenylarsonous acid
Homo sapiens, Comparative Toxicogenomics Database, MeSH C046652

Phenylarsonous acid analog results in decreased activity of protein:
- P4HB (PMID 23384038)

Interactions in context:
- phenylarsonous acid analog inhibits the reaction [P4HB protein results in increased reduction of INS protein] (PMID 23384038)

Effects on cell and tissue processes:
- Acetylcysteine inhibits the reaction [Dichloroacetic Acid promotes the reaction [phenylarsonous acid analog results in increased positive regulation of apoptotic process]], in Mammary Glands, Human, Cell Line, Tumor (PMID 25482950)
- Acetylcysteine inhibits the reaction [phenylarsonous acid analog results in increased positive regulation of apoptotic process], in Mammary Glands, Human, Cell Line, Tumor (PMID 25482950)
- Dichloroacetic Acid promotes the reaction [phenylarsonous acid analog results in increased positive regulation of apoptotic process], in Mammary Glands, Human, Cell Line, Tumor (PMID 25482950)
- Dichloroacetic Acid promotes the reaction [phenylarsonous acid analog results in increased positive regulation of apoptotic process], in Prostate, Cell Line, Tumor (PMID 25482950)
- PDK2 protein inhibits the reaction [phenylarsonous acid analog results in increased positive regulation of apoptotic process], in Mammary Glands, Human, Cell Line, Tumor (PMID 25482950)
- phenylarsonous acid analog results in increased positive regulation of apoptotic process, in Prostate, Cell Line, Tumor (PMID 25482950)
- phenylarsonous acid analog results in increased positive regulation of apoptotic process, in Mammary Glands, Human, Cell Line, Tumor (PMID 25482950)
- [phenylarsonous acid analog co-treated with Dichloroacetic Acid] results in increased positive regulation of cell death, in Mammary Glands, Human, Cell Line, Tumor (PMID 25482950)
- [phenylarsonous acid analog co-treated with Dichloroacetic Acid] results in increased positive regulation of cell death, in Colon, Cell Line, Tumor (PMID 25482950)
- [phenylarsonous acid analog co-treated with Dichloroacetic Acid] results in increased positive regulation of cell death, in Prostate, Cell Line, Tumor (PMID 25482950)
